Pentose Phosphate Pathway in Mus musculus
Subsystem of iMM1415, a genome-scale metabolic model of Mus musculus. It holds 18 reactions and 15 genes.

reaction | equation | compartment | EC | gene rule | PMID
DRBK: Deoxyribokinase | ATP C10H12N5O13P3 + Deoxyribose C5H10O4 -> 2-Deoxy-D-ribose 5-phosphate + ADP C10H12N5O10P2 + H+ | cytosol | 2.7.1.15 | Rbks | -
DRPA: Deoxyribose-phosphate aldolase | 2-Deoxy-D-ribose 5-phosphate -> Acetaldehyde + Glyceraldehyde 3-phosphate | cytosol | 4.1.2.4 | - | -
TALA: Transaldolase | Glyceraldehyde 3-phosphate + Sedoheptulose 7-phosphate <-> D-Erythrose 4-phosphate + D-Fructose 6-phosphate | cytosol | 2.2.1.2 | Taldo1 | -
TKT2: Transketolase | D-Erythrose 4-phosphate + D-Xylulose 5-phosphate <-> D-Fructose 6-phosphate + Glyceraldehyde 3-phosphate | cytosol | 2.2.1.1 | Tkt or Tktl2 or Tktl1 | -
TKT1: Transketolase | Alpha-D-Ribose 5-phosphate + D-Xylulose 5-phosphate <-> Glyceraldehyde 3-phosphate + Sedoheptulose 7-phosphate | cytosol | 2.2.1.1 | Tkt or Tktl2 or Tktl1 | -
G6PDH1er_copy1: Glucose-6-phosphate dehydrogenase, endoplasmic reticulum | D-Glucose 6-phosphate + Nicotinamide adenine dinucleotide -> 6-phospho-D-glucono-1,5-lactone + H+ + Nicotinamide adenine dinucleotide - reduced | endoplasmic reticulum | 1.1.1.363, 1.1.1.388 | H6pd | -
G6PDH1er_copy2: Glucose-6-phosphate dehydrogenase, endoplasmic reticulum | D-Glucose 6-phosphate + Nicotinamide adenine dinucleotide <-> 6-phospho-D-glucono-1,5-lactone + H+ + Nicotinamide adenine dinucleotide - reduced | endoplasmic reticulum | 1.1.1.363, 1.1.1.388 | H6pd | -
G6PDH2er: Glucose 6 phosphate dehydrogenase  endoplasmic reticulum | D-Glucose 6-phosphate + Nicotinamide adenine dinucleotide phosphate <-> 6-phospho-D-glucono-1,5-lactone + H+ + Nicotinamide adenine dinucleotide phosphate - reduced | endoplasmic reticulum | 1.1.1.363, 1.1.1.49 | H6pd | -
PGLer: 6-phosphogluconolactonase, endoplasmic reticulum | 6-phospho-D-glucono-1,5-lactone + H2O -> 6-Phospho-D-gluconate + H+ | endoplasmic reticulum | 3.1.1.31 | H6pd | -
GNDer: Phosphogluconate dehydrogenase, endoplasmic reticulum | 6-Phospho-D-gluconate + Nicotinamide adenine dinucleotide phosphate -> CO2 + Nicotinamide adenine dinucleotide phosphate - reduced + D-Ribulose 5-phosphate | endoplasmic reticulum | 1.1.1.44, 1.1.1.351 | - | -
G6PDH2r: Glucose 6-phosphate dehydrogenase | D-Glucose 6-phosphate + Nicotinamide adenine dinucleotide phosphate <-> 6-phospho-D-glucono-1,5-lactone + H+ + Nicotinamide adenine dinucleotide phosphate - reduced | cytosol | 1.1.1.363, 1.1.1.49 | G6pdx | -
PGL: 6-phosphogluconolactonase | 6-phospho-D-glucono-1,5-lactone + H2O -> 6-Phospho-D-gluconate + H+ | cytosol | 3.1.1.31 | Pgls | -
GND: Phosphogluconate dehydrogenase | 6-Phospho-D-gluconate + Nicotinamide adenine dinucleotide phosphate -> CO2 + Nicotinamide adenine dinucleotide phosphate - reduced + D-Ribulose 5-phosphate | cytosol | 1.1.1.44, 1.1.1.351 | Pgd | -
RPE: Ribulose 5-phosphate 3-epimerase | D-Ribulose 5-phosphate <-> D-Xylulose 5-phosphate | cytosol | 5.1.3.1 | Rpe or Rpe | -
RPI: Ribose-5-phosphate isomerase | Alpha-D-Ribose 5-phosphate <-> D-Ribulose 5-phosphate | cytosol | 5.3.1.6 | Rpia | -
PPM: Phosphopentomutase | Alpha-D-Ribose 1-phosphate <-> Alpha-D-Ribose 5-phosphate | cytosol | 5.4.2.7, 5.4.2.2 | Pgm1 | -
PRPPS: Phosphoribosylpyrophosphate synthetase | ATP C10H12N5O13P3 + Alpha-D-Ribose 5-phosphate <-> AMP C10H12N5O7P + H+ + 5-Phospho-alpha-D-ribose 1-diphosphate | cytosol | 2.7.6.1 | Prps1l1 or Prps1 or Prps1l1 or Prps2 | -
RBK: Ribokinase | ATP C10H12N5O13P3 + D-Ribose -> ADP C10H12N5O10P2 + H+ + Alpha-D-Ribose 5-phosphate | cytosol | 2.7.1.15 | Rbks | -

Genes: Rbks, H6pd, G6pdx, Pgd, Pgls, Pgm1, Rpe, Prps1l1, Prps1, Prps2, Rpia, Taldo1, Tkt, Tktl2, Tktl1